Pathway: CTP biosynthesis via salvage pathway
Organism: Bacillus cereus (strain ATCC 10987 / NRS 248)

Class: Pyrimidine metabolism

Sub-pathway: CTP from cytidine
Step 1 of 3: Uridine kinase, gene udk (BCE_4462), UniProt Q730F4, EC 2.7.1.48
  uridine + ATP = UMP + ADP + H(+) [RHEA:16825]
  cytidine + ATP = CMP + ADP + H(+) [RHEA:24674]
  Location: Cytoplasm
  Evidence for the pathway: by sequence model
